MAPRE1
Type: protein
Organism: Homo sapiens
Identifier: Q15691
Protein name: Microtubule-associated protein RP/EB family member 1

Curated causal relations that act on it:
- CLASP1 (CLIP-associating protein 1) up-regulates the activity of MAPRE1 by binding.
  Evidence (PMID 15631994; Homo sapiens, HeLa cell): CLIP-associating protein (CLASP) 1 and CLASP2 are mammalian microtubule (MT) plus-end binding proteins, which associate with CLIP-170 and CLIP-115. We demonstrate that the middle part of CLASPs binds directly to EB1 and to MTs.   Both EB1- and cortex-binding domains of CLASP are required to promote MT stability.
- CLASP2 (CLIP-associating protein 2) up-regulates the activity of MAPRE1 by binding.
  Evidence (PMID 19638411; Chlorocebus aethiops, COS cell): GSK-3beta directly phosphorylates CLASP2 at Ser533 and Ser537 within the region responsible for the IQGAP1 binding. Phosphorylation of CLASP2 results in the dissociation of CLASP2 from IQGAP1, EB1 and microtubules.  CLASPs were originally identified as CLIP-170-interacting proteins and later found to be required for microtubule stabilisation at the cortical regions of epithelial cells
- CSNK1D (Casein kinase I isoform delta) up-regulates the activity of MAPRE1 by phosphorylation.
  Evidence (PMID 22123863; Homo sapiens): We further show that casein kinase 1δ binds and phosphorylates EB1 and promotes microtubule growth.
- CEP43 (Centrosomal protein 43) up-regulates MAPRE1 by relocalization.
  Evidence (PMID 16314388; Homo sapiens): Fop also binds to eb1 and is required for localizing eb1 to the centrosome
- SRC (Proto-oncogene tyrosine-protein kinase Src) down-regulates the activity of MAPRE1 by phosphorylation at Tyr247 (QRIVDILyATDEGFV).
  Evidence (PMID 27698945; Homo sapiens): These data suggest that Src phosphorylates endogenous EB1 at Y247.